Expression levels of genes related to the jasmonic acid and gibberellin synthesis pathway in Chinese jujube fruits at seven ripening stages
Transcriptome Screening of Hormone-Regulated Genes Related to Fruit Development in Zizyphus jujuba Mill. cv. Goutou Fruits at Different Ripening Stages. Shuting Luo, et al. Int J Mol Sci. 2025 Apr;26(8). PMC12026844, F5

The expression levels of genes related to the jasmonic acid and gibberellin synthesis pathway in Chinese jujube fruits at seven ripening stages. (A) The expression levels of genes related to the jasmonic acid synthesis pathway in Chinese jujube fruits at seven ripening stages. (B) The expression levels of genes related to the gibberellin synthesis pathway in Chinese jujube fruits at seven ripening stages. JMT is the jasmonic acid carboxyl methyltransferase gene; TF stands for transcription factor

Automatic matches of the figure's words to Homo sapiens gene names (unchecked): MTCO2P12, RMND5B, RMND5A, ZNF346, TF
